KIDD_F.OXYSPORUM-TREATMENT_DIFF
Arabidopsis thaliana, PlantGSEA

Differentially regulated genes by the F. oxysporum treatment from the microarray. (Table S1 PubmedID:19671879)

Jasmonate signaling plays an important role in both plant defense and development. Here, we have identified a subunit of the Mediator complex as a regulator of the jasmonate signaling pathway in Arabidopsis thaliana. The Mediator complex is a conserved multiprotein complex that acts as a universal adaptor between transcription factors and the RNA polymerase II transcriptional machinery. We report that the PHYTOCHROME AND FLOWERING TIME1 (PFT1) gene, which encodes the MEDIatOR25 subunit of Mediator, is required for jasmonate-dependent defense gene expression and resistance to leaf-infecting necrotrophic fungal pathogens. Conversely, PFT1 appears to confer susceptibility to Fusarium oxysporum, a root-infecting hemibiotrophic fungal pathogen known to hijack jasmonate responses for disease development. Consistent with this, jasmonate gene expression was suppressed in the pft1 mutant during infection with F. oxysporum. In addition, a wheat (Triticum aestivum) homolog of PFT1 complemented the defense and the developmental phenotypes of the pft1 mutant, suggesting that the jasmonate signaling functions of PFT1 may be conserved in higher plants. Overall, our results identify an important control point in the regulation of the jasmonate signaling pathway within the transcriptional machinery

Authors: Liming Lai and Xijin Ge
Collection: Literature

Genes (38):
- FAD2 (fatty acid desaturase 2)
- AT2G38180 (SGNH hydrolase-type esterase superfamily protein)
- AT3G53980 (Bifunctional inhibitor/lipid-transfer protein/seed storage 2S albumin superfamily protein)
- ATCSLA15 (Nucleotide-diphospho-sugar transferases superfamily protein)
- SAG29 (senescence-associated gene 29)
- AT5G23820 (MD-2-related lipid recognition domain-containing protein)
- AT3G05730 (defensin-like protein)
- JMT (jasmonic acid carboxyl methyltransferase)
- AT3G03270 (Adenine nucleotide alpha hydrolases-like superfamily protein)
- AT5G02940 (ion channel POLLUX-like protein, putative (DUF1012))
- AT5G48430 (Eukaryotic aspartyl protease family protein)
- PDF1.2 (plant defensin 1.2)
- AT1G23850 (uncharacterized protein)
- XIJ (P-loop containing nucleoside triphosphate hydrolases superfamily protein)
- AT1G66100 (Plant thionin)
- PMEPCRA (methylesterase PCR A)
- AT5G48480 (Lactoylglutathione lyase / glyoxalase I family protein)
- AACT1 (anthocyanin 5-aromatic acyltransferase 1)
- ERF2 (ethylene responsive element binding factor 2)
- PR4 (pathogenesis-related 4)
- NPC5 (non-specific phospholipase C5)
- AT2G03980 (GDSL-like Lipase/Acylhydrolase superfamily protein)
- LTP3 (lipid transfer protein 3)
- GPDHp (NAD-dependent glycerol-3-phosphate dehydrogenase family protein)
- AT1G06830 (Glutaredoxin family protein)
- AT4G24350 (Phosphorylase superfamily protein)
- MSRB6 (methionine sulfoxide reductase B6)
- AT4G24340 (Phosphorylase superfamily protein)
- CP12-2 (CP12 domain-containing protein 2)
- AT4G33550 (Bifunctional inhibitor/lipid-transfer protein/seed storage 2S albumin superfamily protein)
- DHAR2 (dehydroascorbate reductase 2)
- PGL5 (6-phosphogluconolactonase 5)
- CM3 (chorismate mutase 3)
- CLH1 (chlorophyllase 1)
- TIFY7 (TIFY domain/Divergent CCT motif family protein)
- UMAMIT30 (nodulin MtN21 /EamA-like transporter family protein)
- AT1G25530 (Transmembrane amino acid transporter family protein)
- AT3G16530 (Legume lectin family protein)
